ubp15 (part 1 of 2)
Schizosaccharomyces pombe, Gene Ontology annotations (PomBase)

Regulator gene: SPBC713.02c, ubiquitin hydrolase Ubp15

Targets (309):
- sde2 (SPAC31G5.18c), splicing regulator Sde2: target of endopeptidase activity, direct assay, PMID 28947618
- pcn1 (SPBC16D10.09), DNA polymerase delta processivity factor: target of deubiquitinase activity, direct assay, PMID 27151298; target of metal-dependent deubiquitinase activity, high-throughput mutant phenotype, PMID 26412298
- gls2 (SPAC1002.03c), glucan 1,3-alpha-glucosidase Gls2: target of metal-dependent deubiquitinase activity, high-throughput mutant phenotype, PMID 26412298
- cts1 (SPAC10F6.03c), CTP synthase Cts1: target of metal-dependent deubiquitinase activity, high-throughput mutant phenotype, PMID 26412298
- vip1 (SPAC10F6.06), RNA-binding protein Vip1: target of metal-dependent deubiquitinase activity, high-throughput mutant phenotype, PMID 26412298
- caa1 (SPAC10F6.13c), aspartate aminotransferase: target of metal-dependent deubiquitinase activity, high-throughput mutant phenotype, PMID 26412298
- get3 (SPAC1142.06), GET complex ATPase subunit Get3: target of metal-dependent deubiquitinase activity, high-throughput mutant phenotype, PMID 26412298
- pub1 (SPAC11G7.02), HECT-type ubiquitin-protein ligase E3 Pub1: target of metal-dependent deubiquitinase activity, high-throughput mutant phenotype, PMID 26412298
- rpl3002 (SPAC1250.05), 60S ribosomal protein eL30: target of metal-dependent deubiquitinase activity, high-throughput mutant phenotype, PMID 26412298
- miy1 (SPAC12G12.11c), cysteine-type deubiquitinase Miy1: target of metal-dependent deubiquitinase activity, high-throughput mutant phenotype, PMID 26412298
- ysp2 (SPAC13A11.05), peptidase family M17 cytoplasmic leucyl aminopeptidase yspII (LAP yspII): target of metal-dependent deubiquitinase activity, high-throughput mutant phenotype, PMID 26412298
- rps101 (SPAC13G6.02c), 40S ribosomal protein eS1: target of metal-dependent deubiquitinase activity, high-throughput mutant phenotype, PMID 26412298
- SPOM_SPAC14C4.04 (SPAC14C4.04), uncharacterized protein: target of metal-dependent deubiquitinase activity, high-throughput mutant phenotype, PMID 26412298
- atp1 (SPAC14C4.14), F1F0 ATP synthase subunit alpha: target of metal-dependent deubiquitinase activity, high-throughput mutant phenotype, PMID 26412298
- pmm1 (SPAC1556.07), phosphomannomutase Pmm1: target of metal-dependent deubiquitinase activity, high-throughput mutant phenotype, PMID 26412298
- bud6 (SPAC15A10.16), actin-interacting protein 3: target of metal-dependent deubiquitinase activity, high-throughput mutant phenotype, PMID 26412298
- seh1 (SPAC15F9.02), GATOR2-SEACAT complex WD repeat subunit Seh1: target of metal-dependent deubiquitinase activity, high-throughput mutant phenotype, PMID 26412298
- mta1 (SPAC16C9.02c), S-methyl-5-thioadenosine phosphorylase: target of metal-dependent deubiquitinase activity, high-throughput mutant phenotype, PMID 26412298
- mot2 (SPAC16C9.04c), CCR4-Not complex subunit Mot2: target of metal-dependent deubiquitinase activity, high-throughput mutant phenotype, PMID 26412298
- vph1 (SPAC16E8.07c), V-type ATPase V0 subunit a: target of metal-dependent deubiquitinase activity, high-throughput mutant phenotype, PMID 26412298
- SPOM_SPAC16E8.13 (SPAC16E8.13), ubiquitin-protein ligase E3: target of metal-dependent deubiquitinase activity, high-throughput mutant phenotype, PMID 26412298
- met14 (SPAC1782.11), adenylyl-sulfate kinase: target of metal-dependent deubiquitinase activity, high-throughput mutant phenotype, PMID 26412298
- ucp7 (SPAC17A5.12), UBA/TPR/DNAJ domain protein Ucp7: target of metal-dependent deubiquitinase activity, high-throughput mutant phenotype, PMID 26412298
- sec62 (SPAC17G6.09), translocation subcomplex subunit Sec62: target of metal-dependent deubiquitinase activity, high-throughput mutant phenotype, PMID 26412298
- imt3 (SPAC17G8.11c), mannosyltransferase Imt3: target of metal-dependent deubiquitinase activity, high-throughput mutant phenotype, PMID 26412298
- pro2 (SPAC17H9.13c), glutamate 5-kinase: target of metal-dependent deubiquitinase activity, high-throughput mutant phenotype, PMID 26412298
- rpl14 (SPAC1805.13), 60S ribosomal protein eL14: target of metal-dependent deubiquitinase activity, high-throughput mutant phenotype, PMID 26412298
- ypt3 (SPAC18G6.03), Rab11 family GTPase Ypt3: target of metal-dependent deubiquitinase activity, high-throughput mutant phenotype, PMID 26412298
- rps7 (SPAC18G6.14c), 40S ribosomal protein eS7: target of metal-dependent deubiquitinase activity, high-throughput mutant phenotype, PMID 26412298
- otu2 (SPAC1952.03), OUT family ubiquitin-specific cysteine protease Otu2: target of metal-dependent deubiquitinase activity, high-throughput mutant phenotype, PMID 26412298
- erg5 (SPAC19A8.04), C-22 sterol desaturase Erg5: target of metal-dependent deubiquitinase activity, high-throughput mutant phenotype, PMID 26412298
- sst4 (SPAC19A8.05c), ESCRT 0 complex subunit sst4: target of metal-dependent deubiquitinase activity, high-throughput mutant phenotype, PMID 26412298
- bgs3 (SPAC19B12.03), cell wall 1,3-beta-glucan synthase catalytic subunit Bgs3: target of metal-dependent deubiquitinase activity, high-throughput mutant phenotype, PMID 26412298
- mce1 (SPAC19G12.05), citrate transporter: target of metal-dependent deubiquitinase activity, high-throughput mutant phenotype, PMID 26412298
- cpy1 (SPAC19G12.10c), vacuolar carboxypeptidase Y: target of metal-dependent deubiquitinase activity, high-throughput mutant phenotype, PMID 26412298
- tpp1 (SPAC19G12.15c), trehalose-6-phosphate phosphatase Tpp1: target of metal-dependent deubiquitinase activity, high-throughput mutant phenotype, PMID 26412298
- plb1 (SPAC1A6.04c), lysophospholipase 1: target of metal-dependent deubiquitinase activity, high-throughput mutant phenotype, PMID 26412298
- vht1 (SPAC1B3.16c), plasma membrane vitamin H transmembrane transporter Vht1: target of metal-dependent deubiquitinase activity, high-throughput mutant phenotype, PMID 26412298
- cct2 (SPAC1D4.04), chaperonin-containing T-complex beta subunit Cct2: target of metal-dependent deubiquitinase activity, high-throughput mutant phenotype, PMID 26412298
- pkd2 (SPAC1F7.03), plasma membrane TRP-like calcium ion channel Pkd2: target of metal-dependent deubiquitinase activity, high-throughput mutant phenotype, PMID 26412298
- fio1 (SPAC1F7.08), Fe transporter/Cu oxidase Fio1: target of metal-dependent deubiquitinase activity, high-throughput mutant phenotype, PMID 26412298
- adf1 (SPAC20G4.06c), cofilin: target of metal-dependent deubiquitinase activity, high-throughput mutant phenotype, PMID 26412298
- yip5 (SPAC227.06), Rab GTPase-binding protein: target of metal-dependent deubiquitinase activity, high-throughput mutant phenotype, PMID 26412298
- reg1 (SPAC227.15), protein phosphatase regulatory subunit Reg1: target of metal-dependent deubiquitinase activity, high-throughput mutant phenotype, PMID 26412298
- lys3 (SPAC227.18), saccharopine dehydrogenase Lys3: target of metal-dependent deubiquitinase activity, high-throughput mutant phenotype, PMID 26412298
- gcs1 (SPAC22F3.10c), glutamate-cysteine ligase Gcs1: target of metal-dependent deubiquitinase activity, high-throughput mutant phenotype, PMID 26412298
- SPOM_SPAC22F8.05 (SPAC22F8.05), alpha,alpha-trehalose-phosphate synthase: target of metal-dependent deubiquitinase activity, high-throughput mutant phenotype, PMID 26412298
- pam1 (SPAC22F8.06), proteasome core particle subunit beta 6: target of metal-dependent deubiquitinase activity, high-throughput mutant phenotype, PMID 26412298
- sec24 (SPAC22F8.08), coincidence detector Sec24/Sfb2 subunit: target of metal-dependent deubiquitinase activity, high-throughput mutant phenotype, PMID 26412298
- ura1 (SPAC22G7.06c), bifunctional carbamoyl-phosphate synthase/aspartate carbamoyltransferase Ura1: target of metal-dependent deubiquitinase activity, high-throughput mutant phenotype, PMID 26412298
- gdi1 (SPAC22H10.12c), GDP dissociation inhibitor Gdi1: target of metal-dependent deubiquitinase activity, high-throughput mutant phenotype, PMID 26412298
- rps102 (SPAC22H12.04c), 40S ribosomal protein eS1: target of metal-dependent deubiquitinase activity, high-throughput mutant phenotype, PMID 26412298
- frs1 (SPAC23A1.12c), phenylalanine--tRNA (Phe) ligase beta subunit Frs1: target of metal-dependent deubiquitinase activity, high-throughput mutant phenotype, PMID 26412298
- rps23 (SPAC23C11.02c), 40S ribosomal protein uS12: target of metal-dependent deubiquitinase activity, high-throughput mutant phenotype, PMID 26412298
- pho842 (SPAC23D3.12), inorganic phosphate transporter: target of metal-dependent deubiquitinase activity, high-throughput mutant phenotype, PMID 26412298
- rpb2 (SPAC23G3.01), DNA-directed RNA polymerase II subunit Rpb2: target of metal-dependent deubiquitinase activity, high-throughput mutant phenotype, PMID 26412298
- htr12 (SPAC23G3.12c), serine protease: target of metal-dependent deubiquitinase activity, high-throughput mutant phenotype, PMID 26412298
- SPOM_SPAC24B11.07C (SPAC24B11.07c), oxidoreductase: target of metal-dependent deubiquitinase activity, high-throughput mutant phenotype, PMID 26412298
- dnf2 (SPAC24B11.12c), phospholipid-transporting ATPase: target of metal-dependent deubiquitinase activity, high-throughput mutant phenotype, PMID 26412298
- hem3 (SPAC24B11.13), hydroxymethylbilane synthase: target of metal-dependent deubiquitinase activity, high-throughput mutant phenotype, PMID 26412298
- aco1 (SPAC24C9.06c), aconitate hydratase: target of metal-dependent deubiquitinase activity, high-throughput mutant phenotype, PMID 26412298
- cps1 (SPAC24C9.08), carboxypeptidase: target of metal-dependent deubiquitinase activity, high-throughput mutant phenotype, PMID 26412298
- hxk1 (SPAC24H6.04), hexokinase 1: target of metal-dependent deubiquitinase activity, high-throughput mutant phenotype, PMID 26412298
- zip1 (SPAC25G10.03), DNA-binding transcription factor Zip1: target of metal-dependent deubiquitinase activity, high-throughput mutant phenotype, PMID 26412298
- chc1 (SPAC26A3.05), clathrin heavy chain Chc1: target of metal-dependent deubiquitinase activity, high-throughput mutant phenotype, PMID 26412298
- dsk2 (SPAC26A3.16), ubiquitin domain-containing protein Dsk2: target of metal-dependent deubiquitinase activity, high-throughput mutant phenotype, PMID 26412298
- pda1 (SPAC26F1.03), pyruvate dehydrogenase e1 component alpha subunit Pda1: target of metal-dependent deubiquitinase activity, high-throughput mutant phenotype, PMID 26412298
- SPOM_SPAC26H5.09C (SPAC26H5.09c), gfo/idh/mocA family oxidoreductase: target of metal-dependent deubiquitinase activity, high-throughput mutant phenotype, PMID 26412298
- tpr1 (SPAC27D7.14c), RNA polymerase II-associated Paf1 complex subunit Tpr1: target of metal-dependent deubiquitinase activity, high-throughput mutant phenotype, PMID 26412298
- cbf5 (SPAC29A4.04c), pseudouridylate synthase Cbf5: target of metal-dependent deubiquitinase activity, high-throughput mutant phenotype, PMID 26412298
- snz1 (SPAC29B12.04), pyridoxal 5'-phosphate synthase (glutamine hydrolyzing): target of metal-dependent deubiquitinase activity, high-throughput mutant phenotype, PMID 26412298
- ubx2 (SPAC2C4.15c), UBX domain protein Ubx2: target of metal-dependent deubiquitinase activity, high-throughput mutant phenotype, PMID 26412298
- cao1 (SPAC2E1P3.04), Cu(2+) amine oxidase Cao1: target of metal-dependent deubiquitinase activity, high-throughput mutant phenotype, PMID 26412298
- ptc3 (SPAC2G11.07c), protein phosphatase PP2C catalytic subunit Ptc3: target of metal-dependent deubiquitinase activity, high-throughput mutant phenotype, PMID 26412298
- abc4 (SPAC30.04c), vacuolar phytochelatin and glutathione S-conjugate ABC family transmembrane transporter Abc4: target of metal-dependent deubiquitinase activity, high-throughput mutant phenotype, PMID 26412298
- rod1 (SPAC31A2.12), arrestin/PY protein 1: target of metal-dependent deubiquitinase activity, high-throughput mutant phenotype, PMID 26412298
- rpn11 (SPAC31G5.13), proteasome regulatory particle lid subunit RPN11: target of metal-dependent deubiquitinase activity, high-throughput mutant phenotype, PMID 26412298
- rps1001 (SPAC31G5.17c), 40S ribosomal protein eS10: target of metal-dependent deubiquitinase activity, high-throughput mutant phenotype, PMID 26412298
- tps1 (SPAC328.03), alpha,alpha-trehalose-phosphate synthase (UDP-forming): target of metal-dependent deubiquitinase activity, high-throughput mutant phenotype, PMID 26412298
- dpe1 (SPAC3A11.10c), dipeptidyl peptidase: target of metal-dependent deubiquitinase activity, high-throughput mutant phenotype, PMID 26412298
- rpt5 (SPAC3A11.12c), proteasome regulatory subunit Rpt5: target of metal-dependent deubiquitinase activity, high-throughput mutant phenotype, PMID 26412298
- tip1 (SPAC3C7.12), CLIP170 family protein Tip1: target of metal-dependent deubiquitinase activity, high-throughput mutant phenotype, PMID 26412298
- obr1 (SPAC3C7.14c), NAD(P)H dehydrogenase (quinone): target of metal-dependent deubiquitinase activity, high-throughput mutant phenotype, PMID 26412298
- gsa1 (SPAC3F10.04), glutathione synthetase large and small subunit Gsa1: target of metal-dependent deubiquitinase activity, high-throughput mutant phenotype, PMID 26412298
- abc2 (SPAC3F10.11c), ATP-binding cassette glutathione S-conjugate transporter Abc2: target of metal-dependent deubiquitinase activity, high-throughput mutant phenotype, PMID 26412298
- ucp6 (SPAC3F10.13), UBA domain protein Ucp6: target of metal-dependent deubiquitinase activity, high-throughput mutant phenotype, PMID 26412298
- ifs1 (SPAC3G6.03c), Maf-like protein Ifs1: target of metal-dependent deubiquitinase activity, high-throughput mutant phenotype, PMID 26412298
- spa2 (SPAC3G9.05), GTPase-activating protein: target of metal-dependent deubiquitinase activity, high-throughput mutant phenotype, PMID 26412298
- ste24 (SPAC3H1.05), zinc metalloprotease Ste24: target of metal-dependent deubiquitinase activity, high-throughput mutant phenotype, PMID 26412298
- csr102 (SPAC3H8.02), sec14 cytosolic factor family phosphatidylinositol transporter: target of metal-dependent deubiquitinase activity, high-throughput mutant phenotype, PMID 26412298
- aur1 (SPAC3H8.06), inositol phosphorylceramide synthase Aur1: target of metal-dependent deubiquitinase activity, high-throughput mutant phenotype, PMID 26412298
- cdc3 (SPAC4A8.15c), profilin: target of metal-dependent deubiquitinase activity, high-throughput mutant phenotype, PMID 26412298
- SPOM_SPAC4C5.03 (SPAC4C5.03), multispanning membrane protein, CTNS/PQ domain protein: target of metal-dependent deubiquitinase activity, high-throughput mutant phenotype, PMID 26412298
- pgc1 (SPAC4D7.02c), glycerophosphoryl diester phosphodiesterase: target of metal-dependent deubiquitinase activity, high-throughput mutant phenotype, PMID 26412298
- sum1 (SPAC4D7.05), translation initiation factor eIF3i: target of metal-dependent deubiquitinase activity, high-throughput mutant phenotype, PMID 26412298
- fet5 (SPAC4D7.12c), GTPase Fet5: target of metal-dependent deubiquitinase activity, high-throughput mutant phenotype, PMID 26412298
- ape4 (SPAC4F10.02), aspartyl metalloaminopeptidase Ape4: target of metal-dependent deubiquitinase activity, high-throughput mutant phenotype, PMID 26412298
- grx1 (SPAC4F10.20), glutaredoxin Grx1: target of metal-dependent deubiquitinase activity, high-throughput mutant phenotype, PMID 26412298
- gos1 (SPAC4G8.10), SNARE protein Gos1: target of metal-dependent deubiquitinase activity, high-throughput mutant phenotype, PMID 26412298
- rpc2 (SPAC4G9.08c), DNA-directed RNA polymerase III core subunit Rpc2: target of metal-dependent deubiquitinase activity, high-throughput mutant phenotype, PMID 26412298
- SPOM_SPAC56E4.03 (SPAC56E4.03), aromatic aminotransferase: target of metal-dependent deubiquitinase activity, high-throughput mutant phenotype, PMID 26412298
- cut6 (SPAC56E4.04c), acetyl-CoA/biotin carboxylase: target of metal-dependent deubiquitinase activity, high-throughput mutant phenotype, PMID 26412298
- mud1 (SPAC56F8.08), UBA domain protein Mud1: target of metal-dependent deubiquitinase activity, high-throughput mutant phenotype, PMID 26412298
- ura3 (SPAC57A10.12c), dihydroorotate dehydrogenase: target of metal-dependent deubiquitinase activity, high-throughput mutant phenotype, PMID 26412298
- rnf13 (SPAC57A7.09), RING finger protein: target of metal-dependent deubiquitinase activity, high-throughput mutant phenotype, PMID 26412298
- sec21 (SPAC57A7.10c), coatomer gamma subunit Sec21: target of metal-dependent deubiquitinase activity, high-throughput mutant phenotype, PMID 26412298
- ssz1 (SPAC57A7.12), heat shock protein Ssz1: target of metal-dependent deubiquitinase activity, high-throughput mutant phenotype, PMID 26412298
- rpn9 (SPAC607.05), 19S proteasome regulatory subunit Rpn9: target of metal-dependent deubiquitinase activity, high-throughput mutant phenotype, PMID 26412298
- gmh5 (SPAC637.06), alpha-1,2-galactosyltransferase: target of metal-dependent deubiquitinase activity, high-throughput mutant phenotype, PMID 26412298
- SPOM_SPAC644.13C (SPAC644.13c), Rab GTPase-binding protein: target of metal-dependent deubiquitinase activity, high-throughput mutant phenotype, PMID 26412298
- rpl13 (SPAC664.05), 60S ribosomal protein eL13: target of metal-dependent deubiquitinase activity, high-throughput mutant phenotype, PMID 26412298
- tom70 (SPAC6B12.12), TOM complex subunit Tom70: target of metal-dependent deubiquitinase activity, high-throughput mutant phenotype, PMID 26412298
- cit1 (SPAC6C3.04), citrate synthase Cit1: target of metal-dependent deubiquitinase activity, high-throughput mutant phenotype, PMID 26412298
- fsv1 (SPAC6F12.03c), SNARE Stx8: target of metal-dependent deubiquitinase activity, high-throughput mutant phenotype, PMID 26412298
- ade3 (SPAC6F12.10c), phosphoribosylformylglycinamidine synthase Ade3: target of metal-dependent deubiquitinase activity, high-throughput mutant phenotype, PMID 26412298
- par2 (SPAC6F12.12), serine/threonine protein phosphatase PP2A regulatory subunit B-56 Par2: target of metal-dependent deubiquitinase activity, high-throughput mutant phenotype, PMID 26412298
- ypt5 (SPAC6F6.15), GTPase Ypt5: target of metal-dependent deubiquitinase activity, high-throughput mutant phenotype, PMID 26412298
- ubp6 (SPAC6G9.08), ubiquitin hydrolase Ubp6: target of metal-dependent deubiquitinase activity, high-throughput mutant phenotype, PMID 26412298
- syb1 (SPAC6G9.11), synaptobrevin family receptor: target of metal-dependent deubiquitinase activity, high-throughput mutant phenotype, PMID 26412298
- cfr1 (SPAC6G9.12), CHS5-like protein Cfr1: target of metal-dependent deubiquitinase activity, high-throughput mutant phenotype, PMID 26412298
- slf1 (SPAC821.03c), protein Slf1: target of metal-dependent deubiquitinase activity, high-throughput mutant phenotype, PMID 26412298
- tif308 (SPAC821.05), translation initiation factor eIF3h (p40): target of metal-dependent deubiquitinase activity, high-throughput mutant phenotype, PMID 26412298
- ppk15 (SPAC823.03), serine/threonine protein kinase Ppk15: target of metal-dependent deubiquitinase activity, high-throughput mutant phenotype, PMID 26412298
- sul2 (SPAC869.05c), sulfate transporter: target of metal-dependent deubiquitinase activity, high-throughput mutant phenotype, PMID 26412298
- rad24 (SPAC8E11.02c), 14-3-3 protein Rad24: target of metal-dependent deubiquitinase activity, high-throughput mutant phenotype, PMID 26412298
- pvg1 (SPAC8F11.10c), Golgi pyruvyl transferase Pvg1: target of metal-dependent deubiquitinase activity, high-throughput mutant phenotype, PMID 26412298
- SPOM_SPAC9E9.04 (SPAC9E9.04), bcap family protein: target of metal-dependent deubiquitinase activity, high-throughput mutant phenotype, PMID 26412298
- ypt2 (SPAC9E9.07c), GTPase Ypt2: target of metal-dependent deubiquitinase activity, high-throughput mutant phenotype, PMID 26412298
- plr1 (SPAC9E9.11), pyridoxal reductase Plr1: target of metal-dependent deubiquitinase activity, high-throughput mutant phenotype, PMID 26412298
- SPOM_SPAC9E9.15 (SPAC9E9.15), protein CIA30: target of metal-dependent deubiquitinase activity, high-throughput mutant phenotype, PMID 26412298
- rpl3001 (SPAC9G1.03c), 60S ribosomal protein eL30: target of metal-dependent deubiquitinase activity, high-throughput mutant phenotype, PMID 26412298
- tps3 (SPACUNK4.16c), alpha,alpha-trehalose-phosphate synthase: target of metal-dependent deubiquitinase activity, high-throughput mutant phenotype, PMID 26412298
- lys1 (SPAP7G5.04c), aminoadipate-semialdehyde dehydrogenase: target of metal-dependent deubiquitinase activity, high-throughput mutant phenotype, PMID 26412298
- SPOM_SPAPB17E12.14C (SPAPB17E12.14c), 6-phosphofructo-2-kinase: target of metal-dependent deubiquitinase activity, high-throughput mutant phenotype, PMID 26412298
- alo1 (SPAPB1A10.12c), D-arabinono-1,4-lactone oxidase: target of metal-dependent deubiquitinase activity, high-throughput mutant phenotype, PMID 26412298
- SPOM_SPAPB1E7.08C (SPAPB1E7.08c), transporter: target of metal-dependent deubiquitinase activity, high-throughput mutant phenotype, PMID 26412298
- ogm2 (SPAPB1E7.09), protein O-mannosyltransferase Ogm2: target of metal-dependent deubiquitinase activity, high-throughput mutant phenotype, PMID 26412298
- SPOM_SPAPB24D3.08C (SPAPB24D3.08c), NADP-dependent oxidoreductase: target of metal-dependent deubiquitinase activity, high-throughput mutant phenotype, PMID 26412298
- pmc1 (SPAPB2B4.04c), P2 type calcium transporting P-type ATPase Pmc1: target of metal-dependent deubiquitinase activity, high-throughput mutant phenotype, PMID 26412298
- rpn502 (SPAPB8E5.02c), 19S proteasome regulatory subunit Rpn502: target of metal-dependent deubiquitinase activity, high-throughput mutant phenotype, PMID 26412298
- mid2 (SPAPYUG7.03c), septin ring organizing protein: target of metal-dependent deubiquitinase activity, high-throughput mutant phenotype, PMID 26412298
- SPOM_SPBC106.03 (SPBC106.03), steroid dehydrogenase: target of metal-dependent deubiquitinase activity, high-throughput mutant phenotype, PMID 26412298
- ubc4 (SPBC119.02), ubiquitin-conjugating enzyme Ubc4: target of metal-dependent deubiquitinase activity, high-throughput mutant phenotype, PMID 26412298
- cmt1 (SPBC119.03), catechol O-methyltransferase 1: target of metal-dependent deubiquitinase activity, high-throughput mutant phenotype, PMID 26412298
- dug1 (SPBC1198.08), dipeptidase Dug1: target of metal-dependent deubiquitinase activity, high-throughput mutant phenotype, PMID 26412298
- ivn1 (SPBC11B10.07c), aminophospholipid translocase regulatory protein Ivn1: target of metal-dependent deubiquitinase activity, high-throughput mutant phenotype, PMID 26412298
- imp2 (SPBC11C11.02), F-BAR domain protein Imp2: target of metal-dependent deubiquitinase activity, high-throughput mutant phenotype, PMID 26412298
- rpl502 (SPBC11C11.09c), 60S ribosomal protein L5: target of metal-dependent deubiquitinase activity, high-throughput mutant phenotype, PMID 26412298
- dys1 (SPBC1271.04c), eIF-5A-deoxyhypusine synthase: target of metal-dependent deubiquitinase activity, high-throughput mutant phenotype, PMID 26412298
- pob1 (SPBC1289.04c), Boi family protein: target of metal-dependent deubiquitinase activity, high-throughput mutant phenotype, PMID 26412298
- SPOM_SPBC12C2.04 (SPBC12C2.04), NAD-binding dehydrogenase family protein: target of metal-dependent deubiquitinase activity, high-throughput mutant phenotype, PMID 26412298
- gfa1 (SPBC12C2.11), glutamine-fructose-6-phosphate transaminase: target of metal-dependent deubiquitinase activity, high-throughput mutant phenotype, PMID 26412298
- ptr2 (SPBC13A2.04c), PTR family peptide transporter: target of metal-dependent deubiquitinase activity, high-throughput mutant phenotype, PMID 26412298
- myo1 (SPBC146.13c), myosin I myo1: target of metal-dependent deubiquitinase activity, high-throughput mutant phenotype, PMID 26412298
- SPOM_SPBC15C4.06C (SPBC15C4.06c), ubiquitin-protein ligase E3: target of metal-dependent deubiquitinase activity, high-throughput mutant phenotype, PMID 26412298
- pgi1 (SPBC1604.05), glucose-6-phosphate isomerase: target of metal-dependent deubiquitinase activity, high-throughput mutant phenotype, PMID 26412298
